Text mining of the figure suggests these Homo sapiens genes: PAM, LRIT1, SHCBP1, TALDO1, LRSAM1, CXCL1, LYST

Caption: Major biosynthetic pathways for apigenin. Apigenin is synthesized in plants from either L-phenylalanine (L-Phe) or L-tyrosine (L-Tyr), both generated by the Shikimate pathway. Early and distinct reactive steps for each substrate converge on the last step of the (A) general phenylpropanoid pathway (GPP) and (B) a shared flavone synthesis pathway (FSP). Note that three equivalents of malonyl-CoA are incorporated into p-coumaroyl-CoA by CHS to generate chalcone. PAL, phenylalanine ammonia lyase; TAL, tyrosine ammonia lyase; C4H, cinnamate 4-hydroxylase; 4CL, 4-coumarate CoA ligase; CHS, chalcone synthase; CHI, chalcone isomerase; FNS, flavone synthase (soluble FNS1 and membrane-bound FNS2 forms)
Paper: Apigenin: a natural molecule at the intersection of sleep and aging. Daniel J. Kramer, et al. Front Nutr. 2024;11(NA). PMC10929570, F2
Pathway figure: Major biosynthetic pathways for apigenin
